Dextromethorphan
KEGG compound C06947

Properties
  Formula: C18H25NO
  Exact mass: 271.1936
  Mol weight: 271.40

Comment
  Same as: D03742

Cross-references
  CAS: 125-71-3
  PubChem: 9162
  NIKKAJI: J9.356D
